nitric oxide dismutase
KEGG ortholog K27148
Symbol: nod

[Reactions catalysed]
* 2 Nitric oxide <=> Nitrogen + Oxygen (R09996)

[Pathways]
* Nitrogen metabolism (map00910)
* Metabolic pathways (map01100)
* Microbial metabolism in diverse environments (map01120)
